L-alanine degradation via dehydrogenase pathway in Staphylococcus aureus (strain USA300)

Class: Amino-acid degradation

Sub-pathway: NH(3) and pyruvate from L-alanine
Step 1 of 1: Alanine dehydrogenase 1, gene ald1 (SAUSA300_1331), UniProt Q2FH00, EC 1.4.1.1
  L-alanine + NAD(+) + H2O = pyruvate + NH4(+) + NADH + H(+) [RHEA:18405]
Step 1 of 1: Alanine dehydrogenase 2, gene ald2 (SAUSA300_1655), UniProt Q2FG29, EC 1.4.1.1
  L-alanine + NAD(+) + H2O = pyruvate + NH4(+) + NADH + H(+) [RHEA:18405]
